Organism: Homo sapiens
Source: CORUM
Cell line: HEK293T cells
Purification: bioluminescence resonance energy transfer; fluorescent resonance energy transfer
Reference: PMID 24778234

Subunits (3):
- CCR5 (C-C motif chemokine receptor 5): C-C chemokine receptor type 5
- CD4 (CD4 molecule): T-cell surface glycoprotein CD4
- CXCR4 (C-X-C motif chemokine receptor 4): C-X-C chemokine receptor type 4

Complex: CCR5-CD4-CXCR4 complex
CD4, CXCR4, and CCR5 formed heterotrimers, and CCR5 coexpression altered the conformation of both CXCR4/CXCR4 homodimers and CD4/CXCR4 heterodimers (PMID: 24778234).
Functions: virus receptor activity; G protein-coupled receptor signaling pathway; chemokine-mediated signaling pathway
Disease: CCR5 and CXCR4, the respective cell surface coreceptors of R5 and X4 HIV-1 strains, both form heterodimers with CD4, the principal HIV-1 receptor. Binding of the HIV-1 envelope protein gp120IIIB to the CD4/CXCR4/CCR5 heterooligomer was negligible, and the gp120-induced cytoskeletal rearrangements necessary for HIV-1 entry were prevented. CCR5 reduced HIV-1 envelope-induced CD4/CXCR4-mediated cell-cell fusion. In nucleofected Jurkat CD4 cells and primary human CD4(+) T cells, CCR5 expression led to a reduction in X4 HIV-1 infectivity (PMID: 24778234).
Drugs: Compounds engineered to mimic the CCR5-triggered conformational changes in CXCR4 homodimers or CD4/CXCR4 heterodimers could reduce virus-induced damage to the immune system, making them suitable for blocking X4 HIV-1 infection (PMID: 24778234).
